CoQ10 and Resveratrol Effects to Ameliorate Aged-Related Mitochondrial Dysfunctions
CoQ10 and Resveratrol Effects to Ameliorate Aged-Related Mitochondrial Dysfunctions. Gaia Gherardi, et al. Nutrients. 2022 Oct;14(20):4326. PMC9611139, F3

Resveratrol is involved in the signaling pathway, which leads to AMPK activation. Resveratrol inhibits phosphodiesterases (PDE), thus increasing intracellular cAMP concentration. cAMP elevation leads to the activation of CaMKII with the consequent increase in cytosolic Ca2+ concentration. Ca2+ activates CaMKKβ, one of the upstream kinases of AMPK.

Text mining of the figure suggests these Homo sapiens genes: ATP8A2, ALDH7A1, PDE2A, PDE9A, PDE10A, PDE11A, PDE1A, PDE1B, PDE1C, PDE3A, PDE3B, PDE4A, PDE4B, PDE4C, PDE4D, PDE6A, PDE6B, PDE6C, PDE7A, PDE7B, PDE8A, PDE8B, CAMK2G, CAMKK2, APRT, MFAP1
